MNXR148764: Acetyl-CoA:polysialic-acid O-acetyltransferase

Reaction: acetyl-CoA (MNXM1104266) + alpha-2,8-Linked polymer of sialic acid (MNXM731451) = CoA (MNXM727276) + Polysialic acid acetylated at O-7 (MNXM731453)
Not balanced or not checked.
Compounds:
- acetyl-CoA (MNXM1104266; chebi:57288), C23H34N7O17P3S, charge -4, SMILES CC(=O)SCCNC(=O)CCNC(=O)[C@H](O)C(C)(C)COP(=O)([O-])OP(=O)([O-])OC[C@H]1O[C@@H](N2C=NC3=C2N=CN=C3N)[C@H](O)[C@@H]1OP(=O)([O-])[O-]
- alpha-2,8-Linked polymer of sialic acid (MNXM731451; seedM:cpd12551)
- CoA (MNXM727276; chebi:57287), C21H32N7O16P3S, charge -4, SMILES CC(C)(COP(=O)([O-])OP(=O)([O-])OC[C@H]1O[C@@H](N2C=NC3=C2N=CN=C3N)[C@H](O)[C@@H]1OP(=O)([O-])[O-])[C@@H](O)C(=O)NCCC(=O)NCCS
- Polysialic acid acetylated at O-7 (MNXM731453; seedM:cpd12561)
EC numbers: 2.3.1.136 (polysialic-acid O-acetyltransferase)

The same reaction in each source database:
- ModelSEED rxn06707 (Acetyl-CoA:polysialic-acid O-acetyltransferase; R04484): Acetyl-CoA + alpha-2,8-Linked polymer of sialic acid = CoA + Polysialic acid acetylated at O-7
